Pathway figure: Translational pathway
Paper: Concise Review: Injectable Biomaterials for the Treatment of Myocardial Infarction and Peripheral Artery Disease: Translational Challenges and Progress. Jessica L. Ungerleider, et al. Stem Cells Transl Med. 2014 Sep;3(9):1090-1099. PMC4149304, F2

Caption: Translational pathway. The typical time, cost, relative number of publications, funding sources, and phases of the translational pathway for biomaterial-based therapies for cardiovascular disease are highlighted. ∗, number of studies in PubMed (preclinical) and ClinicalTrials.Gov (clinical) averaged per year for the past 5 years, using search terms “cell therapy,” “gene therapy,” “biomaterials,” “myocardial infarction,” and “peripheral artery disease.” The cost of each phase was drawn from [] for preclinical and clinical phases, [] for PAD market size, and [] for MI market size. Abbreviations: AHA, American Heart Association; FDA, Food and Drug Administration; Gov’t, government; Med., medical; MI, myocardial infarction; mil, million; NSF, National Science Foundation; PAD, peripheral artery disease; Pharma, pharmaceutical; SBIR, Small Business Innovation Research.
